CSF3 signalling
Organism: Mus musculus
Source: CellChatDB v2

Ligand -> receptor pairs (+ joins subunits):
- Csf3 -> Csf3r (secreted signaling; KEGG: mmu04060)

Ligand-side genes: Csf3 (Granulocyte colony-stimulating factor)
Receptor genes: Csf3r (Granulocyte colony-stimulating factor receptor)